Text mining of the figure suggests these Homo sapiens genes: SLC31A1, MECR, EBF2, EBF1, HBS1L, WDTC1

Caption: Model of the ethylene (ET) signaling pathway to ERFs. In the absence of ethylene (left), the ethylene receptors promote CTR1 kinase activity, resulting in the phosphorylation of the C-terminal domain of EIN2. Because of the protein turnover involving the F-box proteins ETP1/2 and EBF1/2, the protein levels of both EIN2 and EIN3/EIL1 are extremely low. In the presence of ethylene (right), the inactivation of the ethylene receptors and CTR1 results in the dephosphorylation and cleavage of the EIN2 C terminus and translocation to the nucleus, where they regulate EIN3/EIL1 activation directly or indirectly. The direct targets of EIN3 are the genes ERFs, such as ERF1, which activates, depending on the stress conditions (either biotic [pathogen infection] or abiotic [e.g. dehydration, salinity, or heat shock] stress), a specific set of stress response genes by binding to the specific cis-acting GCC box and DRE elements. ER, Endoplasmic reticulum; ECIP1, EIN2 C-TERMINUS INTERACTING PROTEIN1.
Paper: Ethylene Response Factors: A Key Regulatory Hub in Hormone and Stress Signaling. Maren Müller, et al. Plant Physiol. 2015 Sep;169(1):32-41. PMC4577411, F1
Pathway figure: Model of the ethylene (ET) signaling pathway to ERFs
